Pla2g10 (MGI:MGI:1347522)
Organism: Mus musculus
Type: Gene Ontology causal activity model

Annotated activities:
- Pla2g10 has glycerophospholipase activity [mutant phenotype: PMID 26828067]
- Pla2g10 acts causally upstream of or within negative regulation of inflammatory response [mutant phenotype: PMID 26828067]
- Pla2g10 acts causally upstream of or within erythrocyte maturation [mutant phenotype: PMID 26828067]
- Pla2g10 acts causally upstream of or within production of molecular mediator involved in inflammatory response (input omega-3 fatty acid) [mutant phenotype: PMID 26828067]
- Pla2g10 acts causally upstream of or within negative regulation of cytokine production involved in inflammatory response (input Il17a) [mutant phenotype: PMID 26828067]
- Pla2g10 acts causally upstream of or within cellular response to leukemia inhibitory factor [expression pattern: PMID 20439489]
- Pla2g10 acts causally upstream of or within negative regulation of cytokine production involved in inflammatory response (input Il6) [mutant phenotype: PMID 26828067]
- Pla2g10 acts causally upstream of or within negative regulation of cytokine production involved in inflammatory response (input Tnf) [mutant phenotype: PMID 26828067]
- Pla2g10 acts causally upstream of or within macrophage activation (occurs in M2 macrophage) [direct assay: PMID 26828067]
- Pla2g10 acts causally upstream of or within fertilization [mutant phenotype: PMID 26828067]
- Pla2g10 acts causally upstream of or within phospholipid metabolic process (occurs in spermatozoon; output docosapentaenoic acid) [mutant phenotype: PMID 26828067]
- Pla2g10 acts causally upstream of or within negative regulation of cytokine production involved in inflammatory response (input Il1b) [mutant phenotype: PMID 26828067]
- Pla2g10 acts causally upstream of or within phospholipid metabolic process (occurs in spermatozoon; output docosahexaenoic acid) [mutant phenotype: PMID 26828067]
- Pla2g10 acts causally upstream of or within negative regulation of cytokine production involved in inflammatory response (input Il22) [mutant phenotype: PMID 26828067]
- Pla2g10 acts causally upstream of or within lysophospholipid transport [sequence orthology: PMID 15927955]
- Pla2g10 acts causally upstream of or within axon guidance [sequence orthology: PMID 15927955]